Organism: Azotobacter vinelandii (strain DJ / ATCC BAA-1303)

Sub-pathway: 5-amino-6-(D-ribitylamino)uracil from GTP
Step 1 of 4: GTP cyclohydrolase-2, gene ribA (Avin_06800), UniProt C1DLI3, EC 3.5.4.25
  GTP + 4 H2O = 2,5-diamino-6-hydroxy-4-(5-phosphoribosylamino)-pyrimidine + formate + 2 phosphate + 3 H(+) [RHEA:23704]
  Cofactors: Zn(2+)
  Function: Catalyzes the conversion of GTP to 2,5-diamino-6-ribosylamino-4(3H)-pyrimidinone 5'-phosphate (DARP), formate and pyrophosphate.
  Evidence for the pathway: by sequence model

Sub-pathway: riboflavin from 2-hydroxy-3-oxobutyl phosphate and 5-amino-6-(D-ribitylamino)uracil
Step 1 of 2: 6,7-dimethyl-8-ribityllumazine synthase, gene ribH (Avin_06750), UniProt C1DLH8, EC 2.5.1.78
  (2S)-2-hydroxy-3-oxobutyl phosphate + 5-amino-6-(D-ribitylamino)uracil = 6,7-dimethyl-8-(1-D-ribityl)lumazine + phosphate + 2 H2O + H(+) [RHEA:26152]
  Evidence for the pathway: by sequence model

Pathway: riboflavin biosynthesis (cofactor biosynthesis) in Azotobacter vinelandii (strain DJ / ATCC BAA-1303).
